Organism: Escherichia coli (strain K12)

Sub-pathway: formate from pyruvate
Step 1 of 1: Formate acetyltransferase 1, gene pflB (b0903), UniProt P09373, EC 2.3.1.54
  formate + acetyl-CoA = pyruvate + CoA [RHEA:11844] PMID:4615902
  Location: Cytoplasm

Pathway: pyruvate fermentation (fermentation) in Escherichia coli (strain K12).
